Possible Homo sapiens genes, matched automatically to the figure's text: CCNA2, TNFSF14, E2F6, E2F8, E2F4, E2F1, E2F7, CLOCK, CCNA1, CHKA, E2F5, E2F3, E2F2

Caption: (A) In WT cells, the transcription of the main cell cycle regulators is under circadian control. Commitment to S phase depends on both the light intensity and duration from dawn (light represented by yellow square). Therefore the precommitment period varies in length (dashed square). In contrast, S phase is gated by a timer and is not detected before 6 hours after dawn. During precommitment CyclinA is synthesized under control of a cAMP dependent pathway. The cyclinA/CDKA complex promotes entry into S phase in committed cells. (B) Rb-knockdown cells are able to enter S phase in limiting conditions or when cAMP synthesis is inhibited. In these lines, CyclinA is not detected under limiting light conditions suggesting that CyclinA may be required to overcome the inhibitory effect of Rb in WT cells. However, the gating of S phase by a timer still operates in Rb-kd cells. (C) Under limiting conditions CyclinA-ox cells commit to S phase even when cAMP synthesis is inhibited. CyclinA-ox cells enter into S phase earlier than WT or Rb kd cells. Overexpression of CyclinA may non-specifically induce cell cycle progression by functionally replacing another cyclin (CyclinX) (1) and/or titer an inhibitor such as CDK Inhibitor (CKI) which would gate S phase in WT cells (2).
Paper: Integration of Light Signals by the Retinoblastoma Pathway in the Control of S Phase Entry in the Picophytoplanktonic Cell Ostreococcus . Mickael Moulager, et al. PLoS Genet. 2010 May;6(5):e1000957. PMC2873908, F9
Pathway figure: Integration of Light Signals by the Retinoblastoma Pathway in the Control of S Phase Entry in the Picophytoplanktonic Cell Ostreococcus
